Organism: multiple species (generic pathway)

Steps (the source gives no order; links and order are inferred where one step's product is used by another):

(1) State transition
Inputs: homocysteine + 5-CH3-THF
Outputs: THF + methionine
Catalysed by: Cobalamin-dependent homocysteine transmethylase
Where:
  Cobalamin-dependent homocysteine transmethylase: family of Homo sapiens MTR; Bacillus subtilis subsp. subtilis str. 168 yitJ; Bos taurus MTR; Caenorhabditis elegans metr-1; Canis lupus familiaris MTR; Deinococcus radiodurans R1 = ATCC 13939 = DSM 20539 DR_0966; Escherichia coli K-12 metH; Macaca mulatta MTR; Mus musculus Mtr; Mycobacterium tuberculosis H37Rv metH; Pan troglodytes MTR; Pseudomonas aeruginosa PAO1 metH; Rattus norvegicus Mtr; Streptomyces coelicolor A3(2) SCO1657; Synechocystis sp. PCC 6803 substr. Kazusa metH; Thermotoga maritima MSB8 TM_0268
Next: step 2

(2) State transition
Inputs: ATP + methionine + H2O
Outputs: PO4 + PPi + SAM
Catalysed by: S-Adenosyl methionine synthetase
Where:
  S-Adenosyl methionine synthetase: family of Homo sapiens MAT1A, MAT2A; Anopheles gambiae 1269245; Aquifex aeolicus VF5 metK; Arabidopsis thaliana SAM2, SAM1, METK3, METK4; Bacillus subtilis subsp. subtilis str. 168 metK; Bos taurus MAT1A, MAT2A; Caenorhabditis briggsae A0AAE9D3Q0, A0AAE9AC47; Caenorhabditis elegans sams-5, sams-3, sams-4, sams-1; Canis lupus familiaris MAT1A, MAT2A; Danio rerio mat2ab; Deinococcus radiodurans R1 = ATCC 13939 = DSM 20539 metK; Drosophila melanogaster Sam-S; Escherichia coli K-12 metK; Fusobacterium nucleatum subsp. nucleatum ATCC 25586 metK; Gallus gallus MAT1A; Leishmania major METK2; Macaca mulatta MAT1A, MAT2A; Monodelphis domestica MAT2A, MAT1A; Mus musculus Mat2a, Mat1a; Mycobacterium tuberculosis H37Rv metK; Neurospora crassa OR74A eth-1; Oryza sativa Japonica Group Os01g0207300, SAM1, METK3; Pan troglodytes MAT1A, MAT2A; Plasmodium falciparum 3D7 PF3D7_0922200; Pseudomonas aeruginosa PAO1 metK; Rattus norvegicus Mat2a; Saccharomyces cerevisiae S288C SAM2, SAM1; Schizosaccharomyces pombe 972h- sam1; Streptomyces coelicolor A3(2) metK; Synechocystis sp. PCC 6803 substr. Kazusa metK; Thermotoga maritima MSB8 metK; Xenopus tropicalis mat2a

Participating genes (3): MAT1A, MAT2A, MTR

These steps make up the pathway: S-adenosylmethionine biosynthesis
PANTHER Pathway P02773

The biosynthesis of S-adenosylmethionine (SAM). SAM is a cofactor that functions as a methyl group donor for a number of metabolic reactions.
Website=www.biocyc.org/Ecoli/Pathways/
Reference: Voet and Voet (textbook) Biochemistry